Phenylalanine metabolism in Xylella fastidiosa
Subsystem of Oliveira2022 - GSM Model of the Xylella fastidiosa’s_iMS508 (BioModels MODEL2205020002), a genome-scale metabolic model of Xylella fastidiosa. It holds 4 reactions and 4 genes.

1. L-Phenylalanine+2-Oxoglutarate<=>Phenylpyruvate+L-Glutamate (R00694__cytop), EC 2.6.1.57, 2.6.1.5, 2.6.1.1, 2.6.1.9
   L-Phenylalanine + 2-Oxoglutarate ⇌ Phenylpyruvate + L-Glutamate  (cytoplasmic)
   Genes: B9J09_RS00150

2. 5-Carboxy-2-pentenoyl-CoA+H2O=>(3S)-3-Hydroxyadipyl-CoA (R06942__cytop), EC 4.2.1.17
   5-Carboxy-2-pentenoyl-CoA + H2O → (3S)-3-Hydroxyadipyl-CoA  (cytoplasmic)
   Genes: B9J09_RS09120

3. L-Phenylalanine+Oxygen=>2-Phenylacetamide+CO2+H2O (R00698__cytop), EC 1.11.1.21
   L-Phenylalanine + Oxygen → CO2 + 2-Phenylacetamide + H2O  (cytoplasmic)
   Genes: katG

4. ATP+L-Phenylalanine+H2O=>AMP+Diphosphate+D-Phenylalanine (R00686__cytop), EC 5.1.1.11
   L-Phenylalanine + ATP + H2O → Diphosphate + AMP + D-Phenylalanine  (cytoplasmic)
   Genes: B9J09_RS03585